Lidocaine
Organism: Homo sapiens

Receptors in cell-cell communication lists:
- EGFR (Epidermal growth factor receptor): listed by MetaLinksDB; metabolite binding; score 817; metabolite inhibition
- KCNH2 (Voltage-gated inwardly rectifying potassium channel KCNH2): listed by MetaLinksDB; metabolite inhibition; score 735
- NR1I2 (Nuclear receptor subfamily 1 group I member 2): listed by MetaLinksDB; metabolite activation; score 727
- SCN10A (Sodium channel protein type 10 subunit alpha): listed by MetaLinksDB; metabolite inhibition; score 838
- SCN5A (Sodium channel protein type 5 subunit alpha): listed by MetaLinksDB; metabolite inhibition; score 952
- SCN9A (Sodium channel protein type 9 subunit alpha): listed by MetaLinksDB; metabolite inhibition; score 877
- TRPV1 (Transient receptor potential cation channel subfamily V member 1): listed by MetaLinksDB; metabolite inhibition; score 967; metabolite activation